Reaction: 1,2-Diacyl-sn-glycerol (1-(9Z)-octadecenoyl,2-(11Z)-octadecenoyl, 18:1(9Z)/18:1(11Z)) + Coniferonic acid (18:4(5Z,9Z,12Z,15Z)) = Triacylglycerol (18:1(9Z)/18:1(11Z)/18:4(5Z,9Z,12Z,15Z)) + H2O
Not balanced or not checked.
Compounds:
- 1,2-Diacyl-sn-glycerol (1-(9Z)-octadecenoyl,2-(11Z)-octadecenoyl, 18:1(9Z)/18:1(11Z)) (MNXM145573; biggM:12dgr1819Z18111Z)
- Coniferonic acid (18:4(5Z,9Z,12Z,15Z)) (MNXM145806; biggM:ca)
- Triacylglycerol (18:1(9Z)/18:1(11Z)/18:4(5Z,9Z,12Z,15Z)) (MNXM146647; biggM:tag1819Z18111Z1845Z9Z12Z15Z)
- H2O (WATER; mnx:WATER), H2O, charge 0, SMILES [H]O[H]

The same reaction in each source database:
- BiGG: 1,2-Diacyl-sn-glycerol (1-(9Z)-octadecenoyl,2-(11Z)-octadecenoyl, 18:1(9Z)/18:1(11Z)) + Coniferonic acid (18:4(5Z,9Z,12Z,15Z)) = H2O H2O + Triacylglycerol (18:1(9Z)/18:1(11Z)/18:4(5Z,9Z,12Z,15Z))
- ModelSEED: H2O + Triacylglycerol (18:1(9Z)/18:1(11Z)/18:4(5Z,9Z,12Z,15Z)) = 1,2-Diacyl-sn-glycerol (1-(9Z)-octadecenoyl,2-(11Z)-octadecenoyl, 18:1(9Z)/18:1(11Z)) + coniferonic acid (18:4(5Z,9Z,12Z,15Z))

Names: Triacylglycerol acylhydrolase (18:1(9Z)/18:1(11Z)/18:4(5Z,9Z,12Z,15Z)); triacylglycerol acylhydrolase (18:1(9Z)/18:1(11Z)/18:4(5Z,9Z,12Z,15Z)); R_TAGAH1819Z18111Z1845Z9Z12Z15Z

Source identifiers: BiGG TAGAH1819Z18111Z1845Z9Z12Z15Z, ModelSEED rxn35128
MetaNetX MNXR104700
